MNXR149172: (R)-N-methylcoclaurine,[reduced NADPH---hemoprotein reductase]:oxygen oxidoreductase (C-O phenol-coupling)

Reaction: 2 (R)-N-methylcoclaurine (MNXM6558) + [Reduced NADPH---hemoprotein reductase] (MNXM728239) + O2 (MNXM735438) = [Oxidized NADPH---hemoprotein reductase] (MNXM729103) + guattegaumerine (MNXM7408) + 2 H2O (WATER)
Not balanced or not checked.
Compounds:
- (R)-N-methylcoclaurine (MNXM6558; chebi:57755), C18H22NO3, charge 1, SMILES COC1=CC2=C(C=C1O)[C@@H](CC1=CC=C(O)C=C1)[NH+](C)CC2
- [Reduced NADPH---hemoprotein reductase] (MNXM728239; keggC:C03024)
- O2 (MNXM735438; chebi:15379), O2, charge 0, SMILES O=O
- [Oxidized NADPH---hemoprotein reductase] (MNXM729103; keggC:C03161)
- guattegaumerine (MNXM7408; chebi:5568), C36H40N2O6, charge 0, SMILES COC1=CC2=C(C=C1O)[C@@H](CC1=CC=C(OC3=C(O)C=CC(C[C@@H]4C5=CC(O)=C(OC)C=C5CCN4C)=C3)C=C1)N(C)CC2
- H2O (WATER; mnx:WATER), H2O, charge 0, SMILES [H]O[H]
EC numbers: 1.14.19.66 (berbamunine synthase)

The same reaction in each source database:
- KEGG R05215 ((R)-N-methylcoclaurine,[reduced NADPH---hemoprotein reductase]:oxygen oxidoreductase (C-O phenol-coupling)): 2 (R)-N-Methylcoclaurine + [Reduced NADPH---hemoprotein reductase] + Oxygen <=> Guattegaumerine + [Oxidized NADPH---hemoprotein reductase] + 2 H2O
